FUT11 (Homo sapiens): relations recorded in Comparative Toxicogenomics Database
Gene-to-gene relations here were derived automatically, often by joining two papers through a shared chemical. They need not mean that one gene acts on the other.

FUT11 has its expression controlled by PPARA [PMID 19710929].
FUT11 is affected by (-)-demecolcine [PMID 23649840]; Arsenic Trioxide [PMID 27829220]; BKM120 [PMID 36139627]; CGP 52608 [PMID 28238834]; CH-223191 [PMID 29704546]; Lactic Acid [PMID 30851411]; N(alpha)-methyl-L-tryptophan [PMID 31054353]; Vincristine [PMID 23649840]; all-trans-retinoic acid [PMID 33167477]; aristolochic acid A [PMID 33212167]; calcitriol [PMID 16002434]; cobalt dichloride [PMID 24356939]; copper(II) sulfate [PMID 19549813]; cyclosporin A [PMID 20106945, 21632981, 25562108]; doxorubicin [PMID 29803840]; ethanol [PMID 23378141]; ethyl methanesulfonate [PMID 23649840]; folic acid [PMID 23378141]; formaldehyde [PMID 23649840]; leflunomide [PMID 28988120]; methyl methanesulfonate [PMID 23649840]; methylarsonous acid [PMID 23487506]; methylmercury chloride [PMID 28001369]; pentanal [PMID 26079696]; perfluorooctanoic acid [PMID 36326898].
FUT11 is affected by pirinixic acid [PMID 19710929]; quercetin [PMID 21632981]; sodium arsenite [PMID 34032870]; sotorasib [PMID 36139627]; sunitinib [PMID 31533062]; thimerosal [PMID 27188386]; trametinib [PMID 36139627]; triclosan [PMID 30510588]; valproic acid [PMID 25979313, 28001369]; vorinostat [PMID 27188386].
FUT11 is in a complex with RORA.